EC 2.4.1.7: sucrose phosphorylase (BRENDA) (part 2 of 4)
Reaction: Sucrose + phosphate = D-fructose + alpha-D-glucose 1-phosphate
Variants in Leuconostoc mesenteroides: D196A (inactive mutant enzyme. External azide partly complements the catalytic defect in D196A while formate, acetate and halides can not restore activity. The mutant utilizes azide to convert alpha-D-glucose 1-phosphate into beta-D-glucose 1-azide, reflecting a change in stereochemical course of glucosyl transfer from alpha-retaining in wild-type to inverting in D196A. Phosphorolysis of beta-D-glucose 1-azide by D196A occurrs through a ternary complex kinetic mechanism, in contrast to the wild-type whose reactions feature a common glucosyl enzyme intermediate and ping-pong kinetics) [Schwarz 2006]; D295E (mutation decreases the catalytic center activity of sucrose phosphorylase to about 0.01% of the wild-type level. The 100000fold preference of the wild-type for glucosyl transfer compared with mannosyl transfer from phosphate to fructose is lost) [Mueller 2007a]; D295E (site-directed mutagenesis of the catalytic residue, the mutant shows about 0.01% of the wild-type enzyme activity, the preference of the wild-type enzyme for glucosyl transfer compared with mannosyl transfer from phosphate to fructose is lost in the mutant enzyme) [Mueller 2007a]; D295N (mutation decreases the catalytic center activity of sucrose phosphorylase to about 0.01% of the wild-type level. Glucosylation and deglucosylation steps are affected uniformly, and independently of leaving group ability and nucleophilic reactivity of the substrate, respectively. The 100000fold preference of the wild-type for glucosyl transfer compared with mannosyl transfer from phosphate to fructose is lost) [Mueller 2007a]; D295N (site-directed mutagenesis of the catalytic residue, the mutant shows about 0.01% of the wild-type enzyme activity, the preference of the wild-type enzyme for glucosyl transfer compared with mannosyl transfer from phosphate to fructose is lost in the mutant enzyme) [Mueller 2007a]; immobilization of the purified recombinant tagged enzyme for continuous production of alpha-D-glucose 1-phosphate from sucrose and phosphate in a packed bed reactor, method optimization, overview [Goedl 2007]; E237Q (site-directed mutagenesis of the catalytic residue, the mutant shows 0.001% of wild-type enzyme activity, reactions with substrates requiring Broensted catalytic assistance for glucosylation or deglucosylation are selectively slowed at the respective step about 10fold in mutant E237Q compared to the wild-type enzyme. Azide, acetate and formate but not halides restore catalytic activity up to 300fold in E237Q under conditions in which the deglucosylation step is rate-determining) [Schwarz 2007]
Variants in Leuconostoc mesenteroides: D196A (site-directed mutagenesis, the purified D196A mutant shows 40% reduced activity compared to the wild-type in phosphorolysis and synthesis of sucrose as well as arsenolysis of alpha-glucose 1-phosphate, however, with azide as an alternative nucleophile, the conversion of alpha-glucose 1-phosphate proceeds at a slow rate and results in the formation of product glucose 1-azide with a beta-anomeric configuration, activity enhancement in the D196A mutant results from the direct participation of azide in the now inverting, single displacement-like mechanism of glucosyl transfer, overview) [Goedl 2008]; D295N (site-directed mutagenesis, the mutant shows 0.01% of the wild-type sucrose phosphorolysis activity, meaning a reduction by 20000fold, but regaines activity by heat treatment for 10 min at 100°C, caused by a partial deamidation of D295. The catalytic defect resulting from the substitution of Asp295 is independent of the leaving group ability and nucleophilic reactivity of the substrate) [Goedl 2008]; E237Q (site-directed mutagenesis, the mutant shows altered pH-dependence compared to the wild-type enzyme) [Goedl 2008]; D338N (site-directed mutagenesis of a fructose-binding residue, the mutant shows 7000fold reduced activity compared to the wild-type enzyme due to disruption of steps where fructose departs or attacks) [Mueller 2007b]; R137A (site-directed mutagenesis of a phosphate-binding residue, the mutant shows 60fold reduced activity compared to the wild-type enzyme due to disruption of steps where fructose departs or attacks) [Mueller 2007b]; Y340A (site-directed mutagenesis of a phosphate-binding residue, the mutant shows 2500fold reduced activity compared to the wild-type enzyme due to disruption of steps where fructose departs or attacks) [Mueller 2007b]; D295E (site-directed mutagenesis, the mutant shows reduced catalytic activity compared to the wild-type enzyme) [Abada 2008]; D295N (site-directed mutagenesis, the mutant shows reduced catalytic activity compared to the wild-type enzyme) [Abada 2008]; D196N/E237Q (the mutation affects the the stereoselectivity of the reaction) [Goedl 2009]; D49A (site-directed mutagenesis, the mutant enzyme shows 10000000fold reduced enzyme glycosylation and 500fold reduced enzyme deglycosylation compared to the wild-type enzyme. The mutant also shows a loss in selectivity for phosphate against water and substrate inhibition by phosphate) [Wildberger 2012]; D49A/R395L (site-directed mutagenesis, inactive mutant) [Wildberger 2012]
Variants in Leuconostoc mesenteroides: R395L (site-directed mutagenesis, the mutant enzyme shows 100000fold reduced enzyme glycosylation and 500fold reduced enzyme deglycosylation compared to the wild-type enzyme. The mutant also shows a loss in selectivity for phosphate against water and substrate inhibition by phosphate) [Wildberger 2012]; F52A (site-directed mutagenesis, large destabilization of the transition states for enzyme glucosylation and deglucosylation in the mutant compared to the wild-type enzyme, while the relative stability of the glucosyl enzyme intermediate was weakly affected by substitution of Phe52) [Wildberger 2011]; F52N (site-directed mutagenesis, large destabilization of the transition states for enzyme glucosylation and deglucosylation in the mutant compared to the wild-type enzyme, while the relative stability of the glucosyl enzyme intermediate was weakly affected by substitution of Phe52) [Wildberger 2011]; E237Q (site-directed mutagenesis, replacement of the catalytic acid-base Glu237, the mutant does not display hydrolase activity under transglucosylation conditions and therefore provides 7fold enhancement of transfer yield) [Wiesbauer 2010]; adsorption and enzyme activity of sucrose phosphorylase on lipid Langmuir and Langmuir-Blodgett films with negligible effects on its secondary structure, but providing a favorable environment for preserving the enzyme catalytic activity, attributed to the interaction of the polypeptide structure with the hydrophobic tails of phospholipid dimyristoylphosphatidic acid, thereby facilitating the access of the analyte to the catalytic site of the enzyme, which is ideal for catalyzing the conversion of sucrose to other products, overview [Rocha 2014]
Subunits in Leuconostoc mesenteroides: monomer (gel filtration, SDS-PAGE) [Koga 1991, Kawasaki 1996]; x * 60000, SDS-PAGE [Lee 2006, Goedl 2007]; x * 56100, calculation from sequence [Lee 2006]; x * 55000 [Goedl 2007]; x * 55700, SDS-PAGE [Schwarz 2007]; x * 59300, recombinant His4-tagged enzyme, SDS-PAGE [Lee 2008]; monomer (1 * 54000-58000, SDS-PAGE) [Goedl 2010]; x * 56600, about, sequence calculation, x * 60600, recombinant His-tagged enzyme, SDS-PAGE [Abada 2008]; model of a ternary complex between mutated sucrose phosphorylase, alpha-gklucosyl 1-fluorid, and phosphate, overview [Goedl 2009]; x * 56000, SDS-PAGE [Renesteen 2020]
Molecular weight in Leuconostoc mesenteroides: 55000 Da (SDS-PAGE, gel filtration) [Koga 1991]; 56400 Da (sedimetation equilibrium centrifugation) [Koga 1991]; 55750 Da (calculated from DNA-sequence) [Kitao 1992b]; 54000 Da (SDS-PAGE, ATCC 12291) [Kawasaki 1996]; 58000 Da (SDS-PAGE, AKU 1102) [Kawasaki 1996]; 58000 Da (gel filtration, ATCC 12291) [Kawasaki 1996]; 60000 Da (gel filtration, AKU 1102) [Kawasaki 1996]; 56100 Da (x * 56100, calculation from sequence) [Lee 2006]; 60000 Da (x * 60000, SDS-PAGE) [Lee 2006, Goedl 2007]; 55000 Da (x * 55000) [Goedl 2007]; 55700 Da (x * 55700, SDS-PAGE) [Schwarz 2007]; 59300 Da (x * 59300, recombinant His4-tagged enzyme, SDS-PAGE) [Lee 2008]; 56400-60000 Da (gel filtration) [Goedl 2010]; 56600 Da (x * 56600, about, sequence calculation, x * 60600, recombinant His-tagged enzyme, SDS-PAGE) [Abada 2008]; 60600 Da (x * 56600, about, sequence calculation, x * 60600, recombinant His-tagged enzyme, SDS-PAGE) [Abada 2008]; 56000 Da (SDS-PAGE) [Renesteen 2020]
pH optimum in Leuconostoc mesenteroides: 6.8 [Doudoroff 1961]; 7.2 [Kitao 2000]; 6-7.5 [Lee 2006]; 7 (assay at) [Mueller 2007a, Mueller 2007b, Sugimoto 2007, Luley-Goedl 2010, Wildberger 2011, Wiesbauer 2010]; 6.5-7 (both reaction directions) [Goedl 2007]; deglucosylation of mutant E237Q is pH-independent [Schwarz 2007, Goedl 2008]; 5.6-7.2 (optimal pH for glycosylation) [Schwarz 2007]; 6.7 (recombinant enzyme) [Lee 2008]; 5.6-7.2 (wild-type enzyme, optimal pH for glycosylation) [Goedl 2008]; 6.2-7.5 [Goedl 2010]; 6.7 [Abada 2008]; 6.6 (assay at) [Renirie 2010]
pH range in Leuconostoc mesenteroides: 5-6 (reverse reaction) [Kawasaki 1996]; 7-7.5 (forward reaction) [Kawasaki 1996]; 5-8 (pH 5.0: about 40% of maximal activity, pH 8.0: about 20% of maximal activity) [Lee 2006]; pH-dependence of wild-type and mutant enzymes, overview [Mueller 2007a]; 5.5-7.5 [Goedl 2007]; 3.9-7.1 [Sugimoto 2007]
Temperature optimum in Leuconostoc mesenteroides: 42 °C [Kitao 1993]; 37-40 °C (reverse reaction) [Kawasaki 1996]; 32 °C [Kitao 2000]; 20-50 °C [Lee 2006]; 30 °C (assay at) [Mueller 2007a, Goedl 2007, Schwarz 2007, Mueller 2007b, Luley-Goedl 2010, Wildberger 2011, Wiesbauer 2010, Renirie 2010]; 37 °C (recombinant enzyme) [Lee 2008]; 37 °C (assay at) [Sugimoto 2007]; 30-37 °C [Goedl 2010]; 37 °C [Abada 2008]
Temperature range in Leuconostoc mesenteroides: 25-45 °C [Kitao 2000]; 20-75 °C (20°C-50°C: maximal activity, 75°C: about 50% of maximal activity) [Lee 2006]; 22-45 °C [Goedl 2007]
pH stability in Leuconostoc mesenteroides: 5-8.5 (stable at 30°C) [Kawasaki 1996]; 7-7.5 (maximal stability) [Goedl 2007]; 7-7.5 (purified recombinant enzyme, completely stable) [Goedl 2007]; 6-7.5 (recombinant His4-tagged enzyme, stable) [Lee 2008]
Thermal stability in Leuconostoc mesenteroides: 40 °C (rapid loss of activity above 40°C) [Kawasaki 1996]; 50 °C (30 min, enzyme retains over 70% of the initial activity) [Lee 2006]; 30 °C (maximal stability) [Goedl 2007]; 30 °C (purified recombinant enzyme, stable below) [Goedl 2007]; 37 °C (recombinant His4-tagged enzyme, stable up to) [Lee 2008]
Cloning in Leuconostoc mesenteroides: overexpressed in Escherichia coli, 30% of total soluble protein, high specific activity [Kitao 1992b]; expressed in Acetobacter strain G7, enhanced cellulose production in transformed cells [Tonouchi 1998]; expression in Escherichia coli [Lee 2006]; DNA and amino acid sequence determination and analysis, genetic structure, 60fold overexpression of LmSPase containing an 11 amino acid-long N-terminal metal affinity fusion peptide, with the sequence Arg-Gly-Ser-His6-Gly-Ser, in Escherichia coli DH10B [Goedl 2007]; expression of His-tagged enzyme in Escherichia coli DH10B [Goedl 2007]; expression of the His4-tagged enzyme in Escherichia coli strain DH5alpha [Lee 2008]; gene 1355SPase, DNA and amino acid sequence determination and analysis, expression of the His-tagged enzyme in Escherichia coli strain DH5alpha [Abada 2008]; expression in Escherihia coli strain DH10B [Luley-Goedl 2010]; expression of Strep-tagged wild-type and mutant enzymes in Escherichia coli Top10 cells [Wildberger 2011]; expression of His-tagged wild-type and mutant enzymes in Escherichia coli strain DH10B [Wiesbauer 2010]; expression in Escherichia coli BL-21 Star on large scale [Renesteen 2020]
Purification in Leuconostoc mesenteroides: partial [Doudoroff 1961]; mutant enzymes D295N and D295E [Mueller 2007a]; recombinant LmSPase containing an 11 amino acid-long N-terminal metal affinity fusion peptide from Escherichia coli DH10B 7fold to homogeneity by metal affinity and hydrophobic interaction chromatography [Goedl 2007]; recombinant His4-tagged enzyme from Escherichia coli [Lee 2008]; reconbinant His-tagged enzyme from Escherichia coli strain DH5alpha by nickel affinity chromatography [Abada 2008]; recombinant Strep-tagged wild-type and mutant enzymes from Escherichia coli Top10 cells by single step affinity chromatography [Wildberger 2011]; recombinant His-tagged wild-type and mutant enzyme from Escherichia coli strain DH10B by nickel affinity chromatography [Wiesbauer 2010]
Application in Leuconostoc mesenteroides: medicine (specific determination of phosphate) [Kitao 1992b, Kitao 1993]; synthesis (LmSPase is immobilised onto Eupergit C and used for the continuous production of alpha-D-glucose 1-phosphate from sucrose) [Goedl 2007]; synthesis (the enzyme is useful as transglucosylation catalyst for synthesis of alpha-D-glucosides as industrial fine chemicals, overview. The enzyme is also used in the industrial process for production of 2-O-(alpha-D-glucopyranosyl)-sn-glycerol as active ingredient of cosmetic formulations) [Goedl 2010]; synthesis (2-O-(alpha-D-glucopyranosyl)-sn-glycerol (alphaGG) is a natural osmolyte. alphaGG is produced industrially for application as an active cosmetic ingredient. Immobilized preparations of the enzyme on Sepabeads and TRISOPERL controlled pore glass (CPG) supports are useful catalysts for alphaGG production, for they show the same high selectivity in the transglucosylation from sucrose to glycerol as the soluble enzyme does. Up to 90 mg enzyme loaded on solid support to give highly active immobilizate. Product yields of 85% and product titers of 800 mM reach at high reaction selectivity. High productivity (500 mM/h) obtained with immobilized enzyme in a microstructured flow reactor) [Bolivar 2017]
Names used in Leuconostoc mesenteroides: 1149SPase [Lee 2006]; SPase [Mueller 2007a, Goedl 2007, Schwarz 2007, Lee 2008, Mueller 2007b, Abada 2008, Wildberger 2011, Morimoto 2015, Bolivar 2017]; LmSPase [Goedl 2007]; 742SPase [Lee 2008]; the enzyme belongs to family 13 of the glycosyl hydrolases [Lee 2008]; sucrose phosphorylase is a member of family GH13, also known as the alpha-amylase family [Goedl 2010]; 1355SPase [Abada 2008]; sucrose: orthophosphate, alpha-D-glucosyltransferase [Abada 2008]

Protein in Bifidobacterium adolescentis: sucP (Q84HQ2) (DSM20083, gene sucP) [van den Broek 2004]; sucP (Q84HQ2) (gene BiSP) [Sprogoe 2004]; sucP (Q84HQ2) [Mirza 2006, Goedl 2010, Kraus 2016, De Winter 2013, Verhaeghe 2013]; studied in [Cerdobbel 2010, De Winter 2012, Cerdobbel 2011, Wang 2018]
Reaction and mechanism in Bifidobacterium adolescentis: sucrose + phosphate = D-fructose + alpha-D-glucose 1-phosphate (reaction mechanism, substrate access channel structure, catalytic active site residues are Asp192 and Glu232) [Sprogoe 2004]; sucrose + phosphate = D-fructose + alpha-D-glucose 1-phosphate (a two-step catalytic mechanism: Asp192 is the catalytic nucleophile, Glu232 is the catalytic acid-base, and Asp290 functions as a transition state stabilizer. By forming a strong hydrogen bond with the hydroxyl groups at C2 and C3 of the glucosyl residue being transferred, the anionic side chain of Asp290 is suggested to provide selective stabilization to oxocarbenium ion-like transition states flanking the covalent alpha-glucosyl enzyme intermediate) [Goedl 2010]
Natural substrates and products in Bifidobacterium adolescentis: sucrose + phosphate <=> beta-D-fructose + alpha-D-glucose 1-phosphate [van den Broek 2004, Sprogoe 2004]; sucrose + phosphate <=> D-fructose + alpha-D-glucose 1-phosphate [Goedl 2010, De Winter 2012, Kraus 2016, De Winter 2013, Verhaeghe 2013]; sucrose + phosphate -> D-fructose + alpha-D-glucose 1-phosphate [Cerdobbel 2010, Cerdobbel 2011]
Substrates and products in Bifidobacterium adolescentis: D-arabinose + alpha-D-glucose 1-phosphate -> alpha-D-Glc(1-1)-beta-D-Ara + phosphate [van den Broek 2004]; D-arabitol + alpha-D-glucose 1-phosphate -> ? + phosphate [van den Broek 2004]; D-fructose + alpha-D-glucose 1-phosphate -> ? + phosphate (low activity) [van den Broek 2004]; D-fucose + alpha-D-glucose 1-phosphate -> ? + phosphate (low activity) [van den Broek 2004]; D-galactose + alpha-D-glucose 1-phosphate -> ? + phosphate (low activity) [van den Broek 2004]; D-glucose + alpha-D-glucose 1-phosphate -> ? + phosphate (low activity) [van den Broek 2004]; D-sorbitol + alpha-D-glucose 1-phosphate -> ? + phosphate [van den Broek 2004]; D-xylitol + alpha-D-glucose 1-phosphate -> ? + phosphate (high activity) [van den Broek 2004]; D-xylose + alpha-D-glucose 1-phosphate -> ? + phosphate (low activity) [van den Broek 2004]; L-arabinose + alpha-D-glucose 1-phosphate -> ? + phosphate (high activity) [van den Broek 2004]; L-arabitol + alpha-D-glucose 1-phosphate -> ? + phosphate (high activity) [van den Broek 2004]; L-fucose + alpha-D-glucose 1-phosphate -> ? + phosphate [van den Broek 2004]; L-sorbose + alpha-D-glucose 1-phosphate -> ? + phosphate [van den Broek 2004]; L-xylose + alpha-D-glucose 1-phosphate -> ? + phosphate (low activity) [van den Broek 2004]; substrate specificity, di- and trisaccharides, including sucrose, are no acceptor substrate, overview [van den Broek 2004]; sucrose + phosphate <=> beta-D-fructose + alpha-D-glucose 1-phosphate (enzyme prefers the forward reaction) [van den Broek 2004]; sucrose phosphorylase catalyzes three types of overall reaction: glucosyl transfer to and from phosphate, hydrolysis, and transglucosylation. Arsenate can replace phosphate as glucosyl acceptor substrate, other glucosyl acceptors are caffeic acid, benzoic acid, acetic acid, and formic acid [Goedl 2010]; sucrose + arsenate => D-fructose + alpha-D-glucose 1-arsenate (product: because alpha-glucopyranosyl arsenate decomposes hydrolytically in a non-enzymatic reaction, the overall arsenolysis of sucrose is essentially irreversible) [Goedl 2010]; assay method with production of alpha-D-glucose-1-phosphate is coupled to the reduction of NAD+ in the presence of phosphoglucomutase and glucose-6-phosphate dehydrogenase [Cerdobbel 2011]; the wild-type enzyme shows poor activity with flavonoids or stilbenoids, e.g. resveratrol, (+)-catechin and (-)-epicatechin, while the compounds are substrates of the enzyme mutant Q345F [Kraus 2016]
Substrates and products in Bifidobacterium adolescentis: sucrose + (+)-catechin -> D-fructose + (+)-catechin 3'-O-alpha-D-glucoside + (+)-catechin 3',5-O-alpha-D-diglucoside (activity of enzyme mutant Q345F) [Kraus 2016]; sucrose + (-)-epicatechin -> D-fructose + (-)-epicatechin 3'-O-alpha-D-glucoside + (-)-epicatechin 5-O-alpha-D-glucoside + (-)-epicatechin 3',5-O-alpha-D-diglucoside (activity of enzyme mutant Q345F) [Kraus 2016]; sucrose + phosphate <=> D-fructose + alpha-D-glucose 1-phosphate (activity of wild-type enzyme and mutant Q345F) [Kraus 2016]; sucrose + resveratrol -> D-fructose + resveratrol 3-O-alpha-D-glucoside (activity of enzyme mutant Q345F) [Kraus 2016]; resveratrol + alpha-D-glucose 1-phosphate <=> 3-O-alpha-D-glucopyranosyl-(E)-resveratrol + phosphate (establishing of a resveratrol glycosylation method using the enzyme and IL AMMOENG 101 as the most effective cosolvent, solubility at pH 6.5 and 60°C, in the presence of 20% of different cosolvents and 1 M sucrose, overview) [De Winter 2013]; sucrose + D-arabitol <=> pyridoxine + alpha-D-glucose 1-phosphate [Verhaeghe 2013]; sucrose + D-glucose -> D-fructose + 2-O-alpha-D-glucopyranosyl-alpha-D-glucopyranose (kojibiose i.e. 2-O-alpha-D-glucopyranosyl-alpha-D-glucopyranose) [Wang 2018]; sucrose + phosphate -> D-fructose + alpha-D-glucose 1-phosphate [Wang 2018]
Cofactors in Bifidobacterium adolescentis: enzyme activity is not dependent on cofactors or cosubstrates [Goedl 2010]
Metals and ions in Bifidobacterium adolescentis: Mg2+ [van den Broek 2004]
KM in Bifidobacterium adolescentis: 6.5 mM for sucrose (pH 7.0, 60°C, recombinant wild-type enzyme) [Cerdobbel 2011]
kcat in Bifidobacterium adolescentis: 201 s-1 for sucrose (pH 7.0, 60°C, recombinant wild-type enzyme) [Cerdobbel 2011]
Specific activity in Bifidobacterium adolescentis: 109 µmol/min/mg (purified recombinant enzyme, substrate sucrose) [van den Broek 2004]; 213 µmol/min/mg (purified recombinant wild-type enzyme, pH 7.0, 37°C) [Cerdobbel 2011]
Function in Bifidobacterium adolescentis: physiological function (sucrose phosphorylase is likely to serve a catabolic function in vivo, fueling the energy metabolism of the cell with Glc1P and D-fructose produced from sucrose) [Goedl 2010]; evolution (the enzyme belongs to glycoside hydrolase family GH 13 and follows the typical doubledisplacement mechanism of retaining glycosidases) [Cerdobbel 2011]; mapping of the acceptor site of the enzyme by saturation mutagenesis and screening, overview. Residues Arg135, Leu343, and Tyr344 contribute to the specificity for phosphate, residues Tyr132 and Asp342 contribute to the specificity for D-fructose, and residues Pro134, Tyr196, His234, Gln345 contribute to the specificity for both. Alternative acceptors that are glycosylated rather efficiently (e.g. D-arabitol) interact with the same residues as fructose, whereas poor acceptors like pyridoxine do not seem to make any specific interactions with the enzyme [Verhaeghe 2013]
Variants in Bifidobacterium adolescentis: E232Q (inactive mutant enzyme) [Mirza 2006]; immobilization of the enzyme by cross-linking leads to a 17 degree higher temperature tolerance compared to the soluble enzyme from Bifidobacterium adolescentis, overview [Cerdobbel 2010]; formation of a glutaraldehyde cross-linked enzyme aggregate for high improvement of the enzyme's stability at 60°C, molecular imprinting of the cross-linked enzyme aggregate with a suitable substrate, i.e. glycerol, involving enzyme precipitation by tert-butyl alcohol can 2fold increase the transglucosylation activity, stability and specificity of the modified enzyme, method, overview. The modified enzyme is more useful as industrial biocatalyst than the native enzyme [De Winter 2012]; A498H (site-directed mutagenesis, the mutant shows reduced activity and thermostability compared to the wild-type enzyme) [Cerdobbel 2011]; D445P (site-directed mutagenesis, the mutant shows slightly decreased activity and increased thermostability compared to the wild-type enzyme) [Cerdobbel 2011]; D445P/D446G (site-directed mutagenesis, the mutant shows reduced activity and increased thermostability compared to the wild-type enzyme) [Cerdobbel 2011]; D445P/D446P (site-directed mutagenesis, the mutant shows reduced activity and unaltered thermostability compared to the wild-type enzyme) [Cerdobbel 2011]; D445P/D446T (site-directed mutagenesis, the mutant shows reduced activity and increased thermostability compared to the wild-type enzyme) [Cerdobbel 2011]; D446G (site-directed mutagenesis, the mutant shows similar activity and thermostability as the wild-type enzyme) [Cerdobbel 2011]; D446P (site-directed mutagenesis, the mutant shows slightly increased activity and the same thermostability compared to the wild-type enzyme) [Cerdobbel 2011]; D446T (site-directed mutagenesis, the mutant shows reduced activity and slightly reduced thermostability compared to the wild-type enzyme) [Cerdobbel 2011]; L306H (site-directed mutagenesis, the mutant shows similar activity and thermostability as the wild-type enzyme) [Cerdobbel 2011]; increasing the thermostability of sucrose phosphorylase by a combination of sequence- and structure-based mutagenesis, substitution of the most flexible residues with amino acids that occur more frequently at the corresponding positions in related sequences, and substitutions to promote electrostatic interactions [Cerdobbel 2011]; N325D/V473H (site-directed mutagenesis, the mutant shows reduced activity and thermostability compared to the wild-type enzyme) [Cerdobbel 2011]
Variants in Bifidobacterium adolescentis: N414D (site-directed mutagenesis, the mutant shows reduced activity and thermostability compared to the wild-type enzyme) [Cerdobbel 2011]; Q331E (site-directed mutagenesis, the mutant shows reduced activity and increased thermostability compared to the wild-type enzyme) [Cerdobbel 2011]; Q460E/E485H (site-directed mutagenesis, the mutant shows reduced activity and increased thermostability compared to the wild-type enzyme) [Cerdobbel 2011]; R393N (site-directed mutagenesis, the mutant shows reduced activity and increased thermostability compared to the wild-type enzyme) [Cerdobbel 2011]; redesign of the active site of sucrose phosphorylase through a clash-induced cascade of loop shifts [Kraus 2016]; Q345F (site-directed mutagenesis, the mutation allows efficient glucosylation of resveratrol, (+)-catechin and (-)-epicatechin in yields of up to 97% whereas the wild-type enzyme favours sucrose hydrolysis. The crystal structure of the variant reveals a widened access channel with a hydrophobic aromatic surface that is likely to contribute to the improved activity towards aromatic acceptors. The generation of this channel can be explained in terms of a cascade of structural changes arising from the Q345F exchange, structural changes in the active site of BaSP Q345F, modeling, overview) [Kraus 2016]; construction of s stabilized enzyme mutant LNFI through 6 point mutations [De Winter 2013]; D342A (saturation mutagensis, transglucosylation and hydrolytic side activity of the mutant compared to the wild-type) [Verhaeghe 2013]; H234A (saturation mutagensis, transglucosylation and hydrolytic side activity of the mutant compared to the wild-type) [Verhaeghe 2013]; L343A (saturation mutagensis, transglucosylation and hydrolytic side activity of the mutant compared to the wild-type) [Verhaeghe 2013]; P134A (saturation mutagensis, transglucosylation and hydrolytic side activity of the mutant compared to the wild-type) [Verhaeghe 2013]; Q345A (saturation mutagensis, transglucosylation and hydrolytic side activity of the mutant compared to the wild-type) [Verhaeghe 2013]; R135A (saturation mutagensis, transglucosylation and hydrolytic side activity of the mutant compared to the wild-type) [Verhaeghe 2013]; Y132A (saturation mutagensis, transglucosylation and hydrolytic side activity of the mutant compared to the wild-type) [Verhaeghe 2013]; Y196A (saturation mutagensis, transglucosylation and hydrolytic side activity of the mutant compared to the wild-type) [Verhaeghe 2013]
Variants in Bifidobacterium adolescentis: Y344A (saturation mutagensis, transglucosylation and hydrolytic side activity of the mutant compared to the wild-type) [Verhaeghe 2013]
Subunits in Bifidobacterium adolescentis: dimer (2 * 58000, SDS-PAGE, 2 * 56189, sequence calculation) [van den Broek 2004]; dimer (2 * 21400, dynamic light scattering) [Sprogoe 2004]; an enzyme monomer consists of 4 domains: A, B, B', and C, domain A comprises the (beta/alpha)8-barrel including the active site, domain B' is involved in modulation of substrate acces via the substrate channel [Sprogoe 2004]; dimer (2 * 58000, SDS-PAGE) [Goedl 2010]
Molecular weight in Bifidobacterium adolescentis: 56189 Da (2 * 58000, SDS-PAGE, 2 * 56189, sequence calculation) [van den Broek 2004]; 58000 Da (2 * 58000, SDS-PAGE, 2 * 56189, sequence calculation) [van den Broek 2004]; 129000 Da (gel filtration) [van den Broek 2004, Goedl 2010]; 21400 Da (2 * 21400, dynamic light scattering) [Sprogoe 2004]; 56190 Da (mass spectrometry, gel filtration) [Sprogoe 2004]; 58000 Da (2 * 58000, SDS-PAGE) [Goedl 2010]
pH optimum in Bifidobacterium adolescentis: 6-6.5 [van den Broek 2004, Goedl 2010]; 7 (assay at) [Cerdobbel 2011]; 6.5 [De Winter 2013]
Temperature optimum in Bifidobacterium adolescentis: 48 °C [van den Broek 2004, Goedl 2010]; 37 °C (assay at) [Cerdobbel 2011]; 60 °C [De Winter 2013]
Thermal stability in Bifidobacterium adolescentis: 60 °C (the immobilized enzyme is stable for one week without loss of activity) [Cerdobbel 2010]; 60 °C (purified wild-type enzyme, pH 7.0, 24 h, 30% activity remaining, purified mutants show 15.3-42.9% remaining activity, overview) [Cerdobbel 2011]
Stability in Bifidobacterium adolescentis: the immobilized enzyme is stable for over 10 reaction cycles in glycosylation of molecules [Cerdobbel 2010]; half-lives of the enzyme at pH 6.5 and 60°C, in the presence of 20% of different cosolvents and 1 M sucrose, overview [De Winter 2013]

References:
[Doudoroff 1961] Doudoroff, M. Disaccharide phosphorylases (1961), The Enzymes, 2nd. Ed. (Boyer, P. D. , Lardy, H. , Myrbaeck, K. , eds. ), 5, 229-236.
[Koga 1991] Koga, T.; Nakamura, K.; Shirokane, Y.; Mizusawa, K.; Kitao, S.; Kikuchi, M. Purification and some properties of sucrose phosphorylase from Leuconostoc mesenteroides (1991), Agric. Biol. Chem., 55, 1805-1810.
[Kitao 1992b] Kitao, S.; Nakano, E. Cloning of the sucrose phosphorylase gene from Leuconostoc mesenteroides and its overexpression using a 'sleeper' bacteriophage vector (1992), J. Ferment. Bioeng., 73, 179-184.
[Kitao 1993] Kitao, S.; Ariga, T.; Matsudo, T.; Sekine, H. The syntheses of catechin-glucosides by transglycosylation with Leuconostoc mesenteroides sucrose phosphorylase (1993), Biosci. Biotechnol. Biochem., 57, 2010-2015.
[Kawasaki 1996] Kawasaki, H.; Nakamura, N.; Ohmori, M.; Amari, K.; Sakai, T. Screening for bacteria producing sucrose phosphorylase and characterization of the enzymes (1996), Biosci. Biotechnol. Biochem., 60, 319-321.
[Tonouchi 1998] Tonouchi, N.; Horinouchi, S.; Tsuchida, T.; Yoshinaga, F. Increased cellulose production from sucrose by Acetobacter after introducing the sucrose phosphorylase gene (1998), Biosci. Biotechnol. Biochem., 62, 1778-1780.
[Kitao 2000] Kitao, S.; Matsudo, T.; Sasaki, T.; Koga, T.; Kawamura, M. Enzymatic synthesis of stable, odorless, and powdered furanone glucosides by sucrose phosphorylase (2000), Biosci. Biotechnol. Biochem., 64, 134-141.
[van den Broek 2004] van den Broek, L.A.; van Boxtel, E.L.; Kievit, R.P.; Verhoef, R.; Beldman, G.; Voragen, A.G. Physico-chemical and transglucosylation properties of recombinant sucrose phosphorylase from Bifidobacterium adolescentis DSM20083 (2004), Appl. Microbiol. Biotechnol., 65, 219-227.
[Sprogoe 2004] Sprogoe, D.; van den Broek, L.A.; Mirza, O.; Kastrup, J.S.; Voragen, A.G.; Gajhede, M.; Skov, L.K. Crystal structure of sucrose phosphorylase from Bifidobacterium adolescentis (2004), Biochemistry, 43, 1156-1162.
[Lee 2006] Lee, J.; Yoon, S.; Nam, S.; Moon, Y.; Moon, Y.; Kim, D. Molecular cloning of a gene encoding the sucrose phosphorylase from Leuconostoc mesenteroides B-1149 and the expression in Escherichia coli (2006), Enzyme Microb. Technol., 39, 612-620.
[Schwarz 2006] Schwarz, A.; Nidetzky, B. Asp-196-->Ala mutant of Leuconostoc mesenteroides sucrose phosphorylase exhibits altered stereochemical course and kinetic mechanism of glucosyl transfer to and from phosphate (2006), FEBS Lett., 580, 3905-3910.
[Mueller 2007a] Mueller, M.; Nidetzky, B. The role of Asp-295 in the catalytic mechanism of Leuconostoc mesenteroides sucrose phosphorylase probed with site-directed mutagenesis (2007), FEBS Lett., 581, 1403-1408.
[Mirza 2006] Mirza, O.; Skov, L.K.; Sprogoe, D.; van den Broek, L.A.; Beldman, G.; Kastrup, J.S.; Gajhede, M. Structural rearrangements of sucrose phosphorylase from Bifidobacterium adolescentis during sucrose conversion (2006), J. Biol. Chem., 281, 35576-35584.
[Goedl 2007] Goedl, C.; Schwarz, A.; Minani, A.; Nidetzky, B. Recombinant sucrose phosphorylase from Leuconostoc mesenteroides: characterization, kinetic studies of transglucosylation, and application of immobilised enzyme for production of alpha-D-glucose 1-phosphate (2007), J. Biotechnol., 129, 77-86.
[Schwarz 2007] Schwarz, A.; Brecker, L.; Nidetzky, B. Acid-base catalysis in Leuconostoc mesenteroides sucrose phosphorylase probed by site-directed mutagenesis and detailed kinetic comparison of wild-type and Glu237-Gln mutant enzymes (2007), Biochem. J., 403, 441-449.
[Lee 2008] Lee, J.H.; Moon, Y.H.; Kim, N.; Kim, Y.M.; Kang, H.K.; Jung, J.Y.; Abada, E.; Kang, S.S.; Kim, D. Cloning and expression of the sucrose phosphorylase gene from Leuconostoc mesenteroides in Escherichia coli (2008), Biotechnol. Lett., 30, 749-754.
[Goedl 2008] Goedl, C.; Schwarz, A.; Mueller, M.; Brecker, L.; Nidetzky, B. Mechanistic differences among retaining disaccharide phosphorylases: insights from kinetic analysis of active site mutants of sucrose phosphorylase and alpha,alpha-trehalose phosphorylase (2008), Carbohydr. Res., 343, 2032-2040.
[Mueller 2007b] Mueller, M.; Nidetzky, B. Dissecting differential binding of fructose and phosphate as leaving group/nucleophile of glucosyl transfer catalyzed by sucrose phosphorylase (2007), FEBS Lett., 581, 3814-3818.
[Sugimoto 2007] Sugimoto, K.; Nomura, K.; Nishiura, H.; Ohdan, K.; Ohdan, K.; Hayashi, H.; Kuriki, T. Novel transglucosylating reaction of sucrose phosphorylase to carboxylic compounds such as benzoic acid (2007), J. Biosci. Bioeng., 104, 22-29.
[Goedl 2010] Goedl, C.; Sawangwan, T.; Wildberger, P.; Nidetzky, B. Sucrose phosphorylase: A powerful transglucosylation catalyst for synthesis of alpha-D-glucosides as industrial fine chemicals (2010), Biocatal. Biotransform., 28, 10-21.
[Abada 2008] Abada, E.; Osman, M.; Lee, J.; Kim, D. Molecular cloning of the gene 1355SPase encoding a sucrose phosphorylase from the bacterium Leuconostoc mesenteroides B-1355 (2008), Biotechnology, 7, 463-468.
[Goedl 2009] Goedl, C.; Nidetzky, B. Sucrose phosphorylase harbouring a redesigned, glycosyltransferase-like active site exhibits retaining glucosyl transfer in the absence of a covalent intermediate (2009), ChemBioChem, 10, 2333-2337.
[Wildberger 2012] Wildberger, P.; Todea, A.; Nidetzky, B. Probing enzyme substrate interactions at the catalytic subsite of Leuconostoc mesenteroides sucrose phosphorylase with site-directed mutagenesis: The roles of Asp (2012), Biocatal. Biotransform., 30, 326-337.
[Cerdobbel 2010] Cerdobbel, A.; De Winter, K.; Desmet, T.; Soetaert, W. Sucrose phosphorylase as cross-linked enzyme aggregate: improved thermal stability for industrial applications (2010), Biotechnol. J., 5, 1192-1197.
[Luley-Goedl 2010] Luley-Goedl, C.; Sawangwan, T.; Brecker, L.; Wildberger, P.; Nidetzky, B. Regioselective O-glucosylation by sucrose phosphorylase: a promising route for functional diversification of a range of 1,2-propanediols (2010), Carbohydr. Res., 345, 1736-1740.
[Wildberger 2011] Wildberger, P.; Luley-Goedl, C.; Nidetzky, B. Aromatic interactions at the catalytic subsite of sucrose phosphorylase: their roles in enzymatic glucosyl transfer probed with Phe52->Ala and Phe52->Asn mutants (2011), FEBS Lett., 585, 499-504.
[De Winter 2012] De Winter, K.; Soetaert, W.; Desmet, T. An imprinted cross-linked enzyme aggregate (iCLEA) of sucrose phosphorylase: combining improved stability with altered specificity (2012), Int. J. Mol. Sci., 13, 11333-11342.
[Wiesbauer 2010] Wiesbauer, J.; Goedl, C.; Schwarz, A.; Brecker, L.; Nidetzky, B. Substitution of the catalytic acid-base Glu237 by Gln suppresses hydrolysis during glucosylation of phenolic acceptors catalyzed by Leuconostoc mesenteroides sucrose phosphorylase (2010), J. Mol. Catal. B, 65, 24-29.
[Renirie 2010] Renirie, R.; Pukin, A.; Van Lagen, B.; Franssen, M. Regio- and stereoselective glucosylation of diols by sucrose phosphorylase using sucrose or glucose 1-phosphate as glucosyl donor (2010), J. Mol. Catal. B, 67, 219-224.
[Cerdobbel 2011] Cerdobbel, A.; De Winter, K.; Aerts, D.; Kuipers, R.; Joosten, H.; Soetaert, W.; Desmet, T. Increasing the thermostability of sucrose phosphorylase by a combination of sequence- and structure-based mutagenesis (2011), Protein Eng. Des. Sel., 24, 829-834.
[Kraus 2016] Kraus, M.; Grimm, C.; Seibel, J. Redesign of the active site of sucrose phosphorylase through a clash-induced cascade of loop shifts (2016), ChemBioChem, 17, 33-36.
[Rocha 2014] Rocha, J.M.; Caseli, L. Adsorption and enzyme activity of sucrose phosphorylase on lipid Langmuir and Langmuir-Blodgett films (2014), Colloids Surf. B Biointerfaces, 116, 497-501.
[De Winter 2013] De Winter, K.; Verlinden, K.; Kren, V.; Weignerova¡, L.; Soetaert, W.; Desmet, T. Ionic liquids as cosolvents for glycosylation by sucrose phosphorylase: balancing acceptor solubility and enzyme stability (2013), Green Chem., 15, 1949-1955.
[Morimoto 2015] Morimoto, K.; Yoshihara, A.; Furumoto, T.; Takata, G. Production and application of a rare disaccharide using sucrose phosphorylase from Leuconostoc mesenteroides (2015), J. Biosci. Bioeng., 119, 652-656.
[Verhaeghe 2013] Verhaeghe, T.; Diricks, M.; Aerts, D.; Soetaert, W.; Desmet, T. Mapping the acceptor site of sucrose phosphorylase from Bifidobacterium adolescentis by alanine scanning (2013), J. Mol. Catal. B, 96, 81-88.
[Renesteen 2020] Renesteen, E.; Cahyo, F.; Malik, A. Transglycosylation activity and characterization of recombinant sucrose phosphorylase from Leuconostoc mesenteroides MBFWRS-3(1) expressed in Escherichia coli (2020), Int. J. App. Pharm., 12, 264-267 .
[Bolivar 2017] Bolivar, J.M.; Luley-Goedl, C.; Leitner, E.; Sawangwan, T.; Nidetzky, B. Production of glucosyl glycerol by immobilized sucrose phosphorylase Options for enzyme fixation on a solid support and application in microscale flow format (2017), J. Biotechnol., 257, 131-138 .
[Wang 2018] Wang, M.; Wu, J.; Wu, D. Cloning and expression of the sucrose phosphorylase gene in Bacillus subtilis and synthesis of kojibiose using the recombinant enzyme (2018), Microb. Cell Fact., 17, 23 .